Fenamic acid
KEGG compound C13697
Also called: Diphenylamine-2-carboxylic acid; DPC

Properties
- Formula: C13H11NO2
- Exact mass: 213.0790
- Mol weight: 213.23

Cross-references
- CAS: 91-40-7
- PubChem: 586286
- ChEBI: 34756
- PDB-CCD: EHO[PDBj]
- J-GLOBAL: J4.339G
